nep2
Schizosaccharomyces pombe, Gene Ontology annotations (PomBase)

Regulator gene: SPBC32H8.02c, NEDD8 protease Nep2

Targets (1):
- ned8 (SPBC12D12.08c), ubiquitin-like protein modifier for cullin Ned8: target of deNEDDylase activity, direct assay, during or as part of protein deneddylation, PMID 23496905
